Azacitidine
Homo sapiens, Comparative Toxicogenomics Database, MeSH D001374

Azacitidine results in increased expression of mRNA:
- AK5, ARHGAP35, ART1, ASB2, ATP6V0C, BCL2L13, CALD1, CCND1, CDKN1A, CHIT1, CIITA, COX6A2, CPE, CPLX1, CSN1S1, CST3, CST4, DES, DLX6, DUSP1, EFNA3, EGR2, ENTPD1, GPKOW, GUK1, HGD, HMGA1, HOXA1, IGFBP1, IGFBP4, IL12B, ITPRID2, KRT19, KRT32, KRT8, LAMB2, MDC1, MDM2, MMP1, MOV10L1, MTREX, NEFL, NFATC1, NLGN3, NPHP1, NT5E, OGFRL1, OR8B8, OXR1, P4HB, PAK1, PDK1, PFN1, PHACTR2, PKD2L1, PKM, PSG1, PTPA, RAB1B, RACGAP1, RASA3, RIN1, RPP21, SCAMP4, SEMA3A, SEMA6C, SENP3, SNU13, SSX2IP, TIMP1, TMED3, TPM2, UHMK1, USH2A, VIM, WNT5A, WWTR1, ZP3 (PMID 20823114)
- AGGF1, APOBEC3F, APOBEC3G, C3AR1, C6orf62, CASP10, CDKN1C, CENPO, COL14A1, CYTH1, FAM8A1, GABARAPL3, GABRB1, HGF, HSPA6, ID1, ID3, ISCA1, LIMS1, LYZ, MSRB2, NXT2, PJA1, PLPP1, PML, PTPRC, RANBP2, S100A9, S100P, ST3GAL6, SULT1C2, TECPR2, TFE3, THUMPD1, TRIM8 (PMID 19194470)
- AFP, ALB, CEBPA, CYP3A4, HHEX, HNF4A, TAT (PMID 27590069)
- DUSP6, FBLN1, FYN, HMGA2, KLF6, NIBAN1, NMI (PMID 21245298)
- KIR2DL1, KIR2DL2, KIR2DL3, KIR2DL4, KIR2DS4, KIR3DL1 (PMID 18945643)
- CLDN6, CLDN8, CLDN9, OCLN, TJP1 (PMID 18661270)
- AHR, CYP1A1, CYP1A2, CYP1B1 (PMID 12927368)
- CALHM2, MAFB, NNT (PMID 36336710)
- AQP9, HNF1A (PMID 25953102)
- BGLAP, SOX9 (PMID 39531065)
- TPO, TSHR (PMID 17679169)
- BNIP3 (PMID 25446377)
- CASP8 (PMID 18082045)
- CDH1 (PMID 17520682)
- CXCL12 (PMID 19748759)
- GADD45A (PMID 19190346)
- HPGD (PMID 19584167)
- LDHB (PMID 23437403)
- MAGEA3 (PMID 21171821)
- MGMT (PMID 12807730)
- MIR497 (PMID 35066776)
- NKX2-5 (PMID 18557828)
- PAX4 (PMID 18949370)
- PLCB1 (PMID 19805378)
- PPP2CA (PMID 19155497)
- RRM2B (PMID 19010910)
- SLC5A5 (PMID 16954431)
- TSC2 (PMID 19250671)
- XAF1 (PMID 19077051)

Azacitidine results in decreased expression of mRNA:
- ADAMTS1, ARHGEF2, ATP2B1, BCAT1, BICD1, CCNA2, CDC42BPA, COL6A3, CREM, DCN, DHX9, DIO2, EEF1A1, EIF3LP3, EYA1, FADS2, FGF7, FILIP1L, GBP2, GCNT2, GJA1, GPNMB, ITGB1, LTB4R, MAP1A, MAP2K5, MFAP2, MORF4L2, MTHFD2, NOM1, NRIP1, NTS, PAEP, PCDH18, PCDHB14, PCDHB4, PITPNC1, PLS3, PRSS12, PTHLH, RCN1, RET, RPL5P29, RPSA, RPSAP12, RPSAP28, RPSAP3, RPSAP31, S100A14, SDCBP, SIRPB1, SOX13, SP1, SRSF7, ST8SIA2, STK38, SULF1, TCEA1, TNC, TPSG1, USHBP1, ZNF189 (PMID 20823114)
- ALAD, CLDN10, CNNM2, ITGB2, LITAF, MAD1L1, MEGF6, NRN1, PANK3, PIP5K1A, SLC29A2, SRPX, STC2, TBC1D4, TRH, TRIB1, TSPAN32, WDR47 (PMID 19194470)
- ACAN, RUNX2 (PMID 39531065)
- CCNG2, OXTR (PMID 21245298)
- CLDN7, SIX2 (PMID 36336710)
- CCNA1 (PMID 17698632)
- TERT (PMID 19451745)

Azacitidine results in decreased methylation of promoter:
- CDKN2B, CEBPA, DLK1, RAB13 (PMID 19194470)
- KIR2DL1, KIR2DL3, KIR3DL1 (PMID 19394699)
- CLDN6, CLDN9 (PMID 18661270)
- KIR2DL2, KIR2DL4 (PMID 18945643)
- CALCA (PMID 19299654)
- CDH1 (PMID 17520682)
- CXCL12 (PMID 19748759)
- DPYD (PMID 15501990)
- GADD45A (PMID 19190346)
- HNF1A (PMID 25953102)
- MAGEA3 (PMID 21171821)
- MIR497 (PMID 35066776)
- PDK4 (PMID 28003426)
- PLCB1 (PMID 19805378)
- PPP2CA (PMID 19155497)
- TERT (PMID 19451745)
- TSC2 (PMID 19250671)
- XAF1 (PMID 19077051)

Azacitidine results in increased expression of protein:
- KIR2DL1, KIR2DL3, KIR3DL1 (PMID 19394699)
- KIR2DL2, KIR2DL4 (PMID 18945643)
- CCNB1 (PMID 20607034)
- CXCL12 (PMID 19748759)
- ESR1 (PMID 22558281)
- GADD45A (PMID 19190346)
- GLB1 (PMID 39531065)
- H1-0 (PMID 16006241)
- H2AX (PMID 17991895)
- HNF1A (PMID 25953102)
- MAGEA3 (PMID 21171821)
- NNT (PMID 36336710)
- PDK4 (PMID 28003426)
- PLCB1 (PMID 19805378)
- VIM (PMID 20823114)
- XAF1 (PMID 19549372)

Azacitidine affects the methylation of promoter:
- IL4, IL6 (PMID 18158872)
- SALL4, ZFP64 (PMID 17546590)
- CCND2 (PMID 17016690)
- DAPK1 (PMID 17557868)
- GNG7 (PMID 18219292)

Azacitidine results in decreased expression of protein:
- CHGA, ENO2 (PMID 20607034)
- ALB (PMID 27590069)
- DNMT1 (PMID 28901456)
- MAPT (PMID 16930453)

Azacitidine analog results in increased expression of protein:
- AR, CDK1, CDKN1A, KLK3 (PMID 18324645)

Azacitidine results in decreased methylation of gene:
- CDKN2A, MAGEA1 (PMID 17686055)
- HPGD (PMID 19584167)

Azacitidine results in increased susceptibility to protein:
- FASLG, TNF, TNFSF10 (PMID 18829727)

Azacitidine affects the expression of protein:
- CASP3, SOCS3 (PMID 18443271)

Azacitidine analog results in decreased expression of protein:
- CDK2, CDK4 (PMID 18324645)

Azacitidine affects the methylation of gene:
- CDKN2A (PMID 18443271)
- RUNX3 (PMID 18058463)

Azacitidine results in decreased activity of protein:
- HSF1 (PMID 34170685)
- TERT (PMID 19451745)

Azacitidine analog results in decreased expression of mRNA:
- MYC, TERT (PMID 18045574)

Azacitidine affects the secretion of protein:
- IL6 (PMID 18443271)

Azacitidine affects the expression of mRNA:
- IL6R (PMID 18443271)

Azacitidine results in decreased methylation of protein:
- MGMT (PMID 7511991)

Azacitidine affects the localization of protein:
- RELA (PMID 18443271)

Azacitidine results in decreased phosphorylation of protein:
- RPS6 (PMID 21245298)

Azacitidine affects the activity of protein:
- TP53 (PMID 35435491)

Azacitidine results in decreased expression of mRNA alternative form:
- XAF1 (PMID 19077051)

Interactions in context:
- Azacitidine inhibits the reaction [TGFB1 protein results in increased expression of ACTA2 mRNA] (PMID 22841775)
- Azacitidine inhibits the reaction [Particulate Matter results in decreased expression of ADRB2 mRNA] (PMID 30986742)
- Azacitidine inhibits the reaction [TGFB1 protein results in increased phosphorylation of AKT1 protein] (PMID 22841775)
- [Azacitidine results in increased expression of AQP9 mRNA] which results in increased uptake of Arsenic Trioxide (PMID 25953102)
- HNF1A mutant form inhibits the reaction [Azacitidine results in increased expression of AQP9 mRNA] (PMID 25953102)
- [Azacitidine analog results in increased expression of AR protein] which results in increased susceptibility to bicalutamide (PMID 18324645)
- [Azacitidine analog results in increased expression of AR protein] which results in increased susceptibility to Dihydrotestosterone (PMID 18324645)
- [Azacitidine co-treated with Thalidomide] affects the expression of AURKA mRNA (PMID 18720364)
- [Azacitidine affects the expression of IL6R protein] which affects the expression of BCL2L1 protein (PMID 18443271)
- [metacept-1 co-treated with Azacitidine] results in decreased expression of BCL2L1 (PMID 19148494)
- [Azacitidine co-treated with Thalidomide] affects the expression of BUB1B mRNA (PMID 18720364)
- Cisplatin affects the reaction [Azacitidine results in increased expression of CALHM2 mRNA] (PMID 36336710)
- [metacept-1 co-treated with Azacitidine] results in increased expression of CASP3 (PMID 19148494)
- Azacitidine inhibits the reaction [MECP2 protein binds to CCNA1 promoter] (PMID 17698632)
- Azacitidine promotes the reaction [H3-4 protein modified form binds to CCNA1 promoter] (PMID 17698632)
- Azacitidine promotes the reaction [H4C16 protein modified form binds to CCNA1 promoter] (PMID 17698632)
- [Azacitidine co-treated with Thalidomide] affects the expression of CCNA2 mRNA (PMID 18720364)
- [Azacitidine co-treated with Thalidomide] affects the expression of CCNB1 mRNA (PMID 18720364)
- [Azacitidine affects the methylation of CCND2 promoter] which affects the expression of CCND2 mRNA (PMID 17016690, 17016690)
- Azacitidine inhibits the reaction [Oleanolic Acid inhibits the reaction [IL1B protein results in increased expression of CD274 mRNA]] (PMID 32894642)
- Azacitidine inhibits the reaction [Oleanolic Acid inhibits the reaction [IL1B protein results in increased expression of CD274 protein]] (PMID 32894642)
- [Azacitidine co-treated with Thalidomide] affects the expression of CDC20 mRNA (PMID 18720364)
- [Azacitidine co-treated with Thalidomide] affects the expression of CDK1 mRNA (PMID 18720364)
- [metacept-1 co-treated with Azacitidine] results in increased expression of CDKN1A (PMID 19148494)
- Hydroxyurea inhibits the reaction [Azacitidine results in decreased methylation of CDKN2A gene] (PMID 17686055)
- CDKN2B promoter modified form affects the susceptibility to Azacitidine (PMID 17611569)
- [metacept-1 co-treated with Azacitidine] results in increased expression of CDKN2B (PMID 19148494)
- [Azacitidine co-treated with Thalidomide] affects the expression of CENPA mRNA (PMID 18720364)
- [Azacitidine co-treated with Thalidomide] affects the expression of CENPF mRNA (PMID 18720364)
- [Azacitidine promotes the reaction [IFNG protein results in increased expression of CIITA mRNA]] which results in increased expression of HLA-DRA protein (PMID 18829986)
- [Azacitidine results in decreased methylation of CIITA promoter] promotes the reaction [IFNG protein results in increased expression of CIITA mRNA] (PMID 18829986, 18829986)
- [trichostatin A co-treated with Azacitidine] results in decreased methylation of CLDN6 promoter (PMID 18661270)
- Cisplatin affects the reaction [Azacitidine results in decreased expression of CLDN7 mRNA] (PMID 36336710)
- [trichostatin A co-treated with Azacitidine] results in decreased methylation of CLDN9 promoter (PMID 18661270)
- Azacitidine inhibits the reaction [TGFB1 protein results in increased expression of COL1A1 mRNA] (PMID 22841775)
- Azacitidine inhibits the reaction [TGFB1 protein results in increased expression of COL1A1 protein] (PMID 22841775)
- Azacitidine promotes the reaction [CREB1 protein modified form binds to PPP2CA promoter] (PMID 19155497)
- Azacitidine promotes the reaction [Tetrachlorodibenzodioxin results in increased activity of CYP1A1 protein] (PMID 11281733)
- Azacitidine promotes the reaction [Tetrachlorodibenzodioxin results in increased expression of CYP1A1 mRNA] (PMID 12927368)
- Azacitidine promotes the reaction [Tetrachlorodibenzodioxin results in increased expression of CYP1A2 mRNA] (PMID 12927368)
- Azacitidine promotes the reaction [Tetrachlorodibenzodioxin results in increased expression of CYP1B1 mRNA] (PMID 12927368)
- Azacitidine promotes the reaction [[Estradiol co-treated with Bucladesine co-treated with Medroxyprogesterone Acetate] results in increased expression of DCN protein] (PMID 20823114)
- [Estradiol co-treated with Bucladesine co-treated with Medroxyprogesterone Acetate co-treated with Azacitidine] results in increased expression of DES mRNA (PMID 20823114)
- Arsenic Trioxide promotes the reaction [Azacitidine results in decreased expression of DNMT1 protein] (PMID 28901456)
- Azacitidine inhibits the reaction [DNMT1 protein binds to MIR497 promoter] (PMID 35066776)
- [SLC28A1 protein results in increased uptake of Azacitidine] which results in decreased expression of DNMT1 protein (PMID 19139132)
- Azacitidine inhibits the reaction [DNMT3A protein binds to MIR497 promoter] (PMID 35066776)
- Azacitidine inhibits the reaction [DNMT3B protein binds to MIR497 promoter] (PMID 35066776)
- [Azacitidine results in decreased methylation of DPYD promoter] which results in increased expression of DPYD mRNA (PMID 15501990, 15501990)
- DPYD protein results in decreased susceptibility to Azacitidine (PMID 15501990)
- E2F1 protein affects the reaction [Azacitidine results in decreased activity of TERT protein] (PMID 19451745)
- E2F1 protein affects the reaction [Azacitidine results in decreased expression of TERT mRNA] (PMID 19451745)
- Azacitidine promotes the reaction [ETS1 protein binds to KIR2DL2 promoter] (PMID 18945643)
- Azacitidine promotes the reaction [ETS1 protein binds to KIR2DL4 promoter] (PMID 18945643)
- [Azacitidine co-treated with Thalidomide] affects the expression of FEN1 mRNA (PMID 18720364)
- [Estradiol co-treated with Bucladesine co-treated with Medroxyprogesterone Acetate co-treated with Azacitidine] results in increased expression of FOXO1 mRNA (PMID 20823114)
- [Azacitidine results in increased expression of GADD45A protein] which results in increased susceptibility to Docetaxel (PMID 19190346)
- Azacitidine promotes the reaction [Depsipeptides results in increased expression of GADD45B] (PMID 18225533)
- Azacitidine inhibits the reaction [IL2 protein results in increased secretion of GZMB protein] (PMID 19394699)
- TP73 protein promotes the reaction [Azacitidine results in increased expression of HMGA2 mRNA] (PMID 21245298)
- Azacitidine inhibits the reaction [[Estradiol co-treated with Bucladesine co-treated with Medroxyprogesterone Acetate] results in decreased expression of HOXA1 mRNA] (PMID 20823114)
- trichostatin A promotes the reaction [Azacitidine results in increased expression of HPGD mRNA] (PMID 19584167)
- [Azacitidine results in increased expression of KIR2DL4 protein] which results in increased secretion of IFNG protein (PMID 18945643)
- Azacitidine inhibits the reaction [[Estradiol co-treated with Bucladesine co-treated with Medroxyprogesterone Acetate] results in increased expression of IGFBP1 mRNA] (PMID 20823114)
- Azacitidine promotes the reaction [[Estradiol co-treated with Bucladesine co-treated with Medroxyprogesterone Acetate] results in increased expression of IGFBP1 protein] (PMID 20823114)
- Azacitidine inhibits the reaction [IL2 protein results in increased secretion of PRF1 protein] (PMID 19394699)
- [Azacitidine affects the expression of IL6R protein] which affects the phosphorylation of STAT3 protein (PMID 18443271)
- [Azacitidine co-treated with Thalidomide] affects the expression of KIF2C mRNA (PMID 18720364)
- Azacitidine promotes the reaction [RUNX1 protein binds to KIR2DL2 promoter] (PMID 18945643)
- Azacitidine promotes the reaction [SP1 protein binds to KIR2DL2 promoter] (PMID 18945643)
- Azacitidine promotes the reaction [RUNX1 protein binds to KIR2DL4 promoter] (PMID 18945643)
- Azacitidine promotes the reaction [SP1 protein binds to KIR2DL4 promoter] (PMID 18945643)
- TP73 protein promotes the reaction [Azacitidine results in increased expression of KLF6 mRNA] (PMID 21245298)
- Azacitidine inhibits the reaction [[Estradiol co-treated with Bucladesine co-treated with Medroxyprogesterone Acetate] results in decreased expression of KRT8 mRNA] (PMID 20823114)
- Cisplatin affects the reaction [Azacitidine results in increased expression of MAFB mRNA] (PMID 36336710)
- Hydroxyurea inhibits the reaction [Azacitidine results in decreased methylation of MAGEA1 gene] (PMID 17686055)
- [Azacitidine results in decreased methylation of MAGEA3 promoter] which results in increased expression of MAGEA3 mRNA (PMID 21171821, 21171821)
- mocetinostat promotes the reaction [Azacitidine results in increased expression of MAGEA3 mRNA] (PMID 21171821)
- mocetinostat promotes the reaction [Azacitidine results in increased expression of MAGEA3 protein] (PMID 21171821)
- [Azacitidine co-treated with Thalidomide] affects the expression of MCM5 mRNA (PMID 18720364)
- [Azacitidine co-treated with Thalidomide] affects the expression of MKI67 mRNA (PMID 18720364)
- metacept-1 inhibits the reaction [Azacitidine results in increased expression of MMP9] (PMID 19148494)
- MYC protein affects the reaction [Azacitidine results in decreased activity of TERT protein] (PMID 19451745)
- MYC protein affects the reaction [Azacitidine results in decreased expression of TERT mRNA] (PMID 19451745)
- TP73 protein promotes the reaction [Azacitidine results in increased expression of NIBAN1 mRNA] (PMID 21245298)
- [metacept-1 co-treated with Azacitidine] results in increased expression of NR4A1 (PMID 19148494)
- [Azacitidine co-treated with Thalidomide] affects the expression of NUSAP1 mRNA (PMID 18720364)
- PLCB1 mRNA results in increased susceptibility to Azacitidine (PMID 19805378)
- PLCB1 promoter modified form results in decreased susceptibility to Azacitidine (PMID 19805378)
- PLCB1 protein results in increased susceptibility to Azacitidine (PMID 19805378)
- [Estradiol co-treated with Bucladesine co-treated with Medroxyprogesterone Acetate co-treated with Azacitidine] results in increased expression of PRL mRNA (PMID 20823114)
- [Estradiol co-treated with Bucladesine co-treated with Medroxyprogesterone Acetate co-treated with Azacitidine] results in increased expression of PRL protein (PMID 20823114)
- Azacitidine inhibits the reaction [TGFB1 protein results in decreased expression of PTEN mRNA] (PMID 22841775)
- Azacitidine inhibits the reaction [TGFB1 protein results in decreased expression of PTEN protein] (PMID 22841775)
- Azacitidine inhibits the reaction [TGFB1 protein results in increased methylation of PTEN promoter] (PMID 22841775)
- [Azacitidine co-treated with Thalidomide] affects the expression of RFC3 mRNA (PMID 18720364)
- Azacitidine promotes the reaction [trichostatin A results in increased expression of RHOB mRNA] (PMID 18047684)
- [trichostatin A co-treated with Azacitidine] results in increased expression of RHOB protein (PMID 18047684)
- [Azacitidine co-treated with Thalidomide] affects the expression of RRM2 mRNA (PMID 18720364)
- Cisplatin affects the reaction [Azacitidine results in decreased expression of SIX2 mRNA] (PMID 36336710)
- Azacitidine inhibits the reaction [sodium arsenite results in decreased expression of SLBP mRNA] (PMID 25266719)
- SLC28A1 protein results in increased susceptibility to Azacitidine (PMID 19139132)
- SLC28A1 protein results in increased uptake of Azacitidine (PMID 19139132)
- Sodium affects the reaction [SLC28A1 protein results in increased uptake of Azacitidine] (PMID 19139132)
- [Azacitidine co-treated with Butyrates] affects the expression of SLC5A5 mRNA (PMID 17164311)
- [Azacitidine co-treated with Thalidomide] affects the expression of SPAG5 mRNA (PMID 18720364)
- [Azacitidine co-treated with Thalidomide] affects the expression of TMPO mRNA (PMID 18720364)
- [Azacitidine co-treated with Thalidomide] affects the expression of TOP2A mRNA (PMID 18720364)
- [Curcumin co-treated with Azacitidine] results in decreased expression of TOP2A mRNA (PMID 18348204)
- [Azacitidine affects the methylation of TSC1 promoter] which affects the expression of TSC1 mRNA (PMID 18538015, 18538015)
- [Azacitidine affects the methylation of TSC2 promoter] which affects the expression of TSC2 mRNA (PMID 18538015, 18538015)
- [Azacitidine co-treated with Thalidomide] affects the expression of TTK mRNA (PMID 18720364)
- [Azacitidine co-treated with Thalidomide] affects the expression of UBE2C mRNA (PMID 18720364)
- [Azacitidine co-treated with Estradiol co-treated with Bucladesine co-treated with Medroxyprogesterone Acetate] results in increased expression of VIM protein (PMID 20823114)

Effects on cell and tissue processes:
- Azacitidine promotes the reaction [Arsenic Trioxide results in increased apoptotic process], in Blood, Cell Line, Tumor (PMID 25953102)
- Azacitidine promotes the reaction [Arsenic Trioxide results in increased apoptotic process], in HL-60 Cells (PMID 25953102)
- Azacitidine promotes the reaction [Arsenic Trioxide results in increased apoptotic process], in K562 Cells (PMID 25953102)
- Azacitidine promotes the reaction [FASLG protein results in increased apoptotic process], in Hepatocytes, Cells, Cultured (PMID 18829727)
- Azacitidine promotes the reaction [FASLG protein results in increased apoptotic process], in Hep G2 Cells (PMID 18829727)
- Azacitidine promotes the reaction [TNF protein results in increased apoptotic process], in Hepatocytes, Cells, Cultured (PMID 18829727)
- Azacitidine promotes the reaction [TNF protein results in increased apoptotic process], in Hep G2 Cells (PMID 18829727)
- Azacitidine promotes the reaction [TNFSF10 protein results in increased apoptotic process], in Hepatocytes, Cells, Cultured (PMID 18829727)
- Azacitidine promotes the reaction [TNFSF10 protein results in increased apoptotic process], in Hep G2 Cells (PMID 18829727)
- Azacitidine results in increased apoptotic process, in Plasma Cells, Cell Line, Tumor (PMID 18443271)
- Azacitidine results in increased apoptotic process, in Plasma Cells, Tumor Cells, Cultured (PMID 18443271)
- Mercuric Chloride inhibits the reaction [Azacitidine promotes the reaction [Arsenic Trioxide results in increased apoptotic process]], in K562 Cells (PMID 25953102)
- Azacitidine affects cell cycle, in Pancreas, Cell Line, Tumor (PMID 20607034)
- Azacitidine affects cell cycle, in Lung, Cell Line, Tumor (PMID 20607034)
- Azacitidine results in decreased cell cycle, in Amniotic Fluid, Cells, Cultured (PMID 7679929)
- Azacitidine results in increased cell death, in Thorax, Cell Line, Tumor (PMID 24518598)
- Azacitidine results in increased cell death, in Lung, Cell Line, Tumor (PMID 24518598)
- Azacitidine results in increased cell death, in Blood, Cell Line, Tumor (PMID 27099147)
- Azacitidine promotes the reaction [Arsenic Trioxide results in decreased cell population proliferation], in Blood, Cell Line, Tumor (PMID 25953102)
- Azacitidine promotes the reaction [Arsenic Trioxide results in decreased cell population proliferation], in HL-60 Cells (PMID 25953102)
- Azacitidine promotes the reaction [Arsenic Trioxide results in decreased cell population proliferation], in K562 Cells (PMID 25953102)
- Azacitidine results in decreased cell population proliferation, in Pancreas, Cell Line, Tumor (PMID 20607034)
- Azacitidine results in decreased cell population proliferation, in Lung, Cell Line, Tumor (PMID 20607034)
- Azacitidine results in decreased cell population proliferation, in Gastrointestinal Tract, Cell Line, Tumor (PMID 20607034)
- Azacitidine results in decreased cell population proliferation, in Amniotic Fluid, Cells, Cultured (PMID 7679929)
- Azacitidine results in decreased cell population proliferation, in Bone Marrow, Mesenchymal Stem Cells, Cells, Cultured (PMID 39531065)
- Mercuric Chloride inhibits the reaction [Azacitidine promotes the reaction [Arsenic Trioxide results in decreased cell population proliferation]], in K562 Cells (PMID 25953102)
- Azacitidine results in increased cellular response to cisplatin, in A549 Cells (PMID 36336710)
- [Azacitidine results in increased cellular response to cisplatin] which results in increased expression of NNT mRNA, in A549 Cells (PMID 36336710)
- [Azacitidine results in increased cellular response to cisplatin] which results in increased expression of NNT protein, in A549 Cells (PMID 36336710)
- Azacitidine results in increased cellular senescence, in Bone Marrow, Mesenchymal Stem Cells, Cells, Cultured (PMID 39531065)
- [Azacitidine results in increased cellular senescence] which results in increased expression of GLB1 protein, in Bone Marrow, Mesenchymal Stem Cells, Cells, Cultured (PMID 39531065)
- Azacitidine results in increased DNA hypomethylation, in Pancreas, Cell Line, Tumor (PMID 27132804)
- Azacitidine results in decreased DNA methylation, in HL-60 Cells (PMID 17686055, 18790780)
- Azacitidine results in decreased DNA methylation, in Jurkat Cells (PMID 3258330)
- Azacitidine results in decreased DNA methylation, in Lung, Fibroblasts, Cell Line (PMID 7511991)
- Azacitidine results in decreased DNA methylation, in Cervix Uteri, Epithelial Cells, Cell Line, Tumor (PMID 7511991)
- Azacitidine results in decreased DNA methylation, in HT29 Cells (PMID 7511991)
- Azacitidine results in decreased DNA methylation, in K562 Cells (PMID 18790780)
- Azacitidine results in decreased DNA methylation, in Blood (PMID 18790780, 20861661)
- [Azacitidine results in decreased DNA methylation] which results in increased expression of MGMT protein, in Lung, Fibroblasts, Cell Line (PMID 7511991)
- Hydroxyurea inhibits the reaction [Azacitidine results in decreased DNA methylation], in HL-60 Cells (PMID 17686055)
- Azacitidine inhibits the reaction [methylmercuric chloride results in increased DNA methylation on cytosine], in Embryo, Mammalian, Mesencephalon, Neurons, Cell Line, Transformed (PMID 33454822)
- [Azacitidine results in increased positive regulation of DNA demethylation] which results in decreased DNA methylation on cytosine within a CG sequence, in Neural Stem Cells, Cell Line, Tumor (PMID 33536392)
- [[Azacitidine results in increased positive regulation of DNA demethylation] which results in decreased DNA methylation on cytosine within a CG sequence] which results in decreased methylation of DAZ1 promoter, in Neural Stem Cells, Cell Line, Tumor (PMID 33536392)
- Azacitidine results in increased muscle cell differentiation, in Endometrium, Mesenchymal Stem Cells, Cells, Cultured (PMID 28298639)
- [Azacitidine results in increased muscle cell differentiation] which results in decreased expression of SUSD2 mRNA, in Endometrium, Mesenchymal Stem Cells, Cells, Cultured (PMID 28298639)
- [Azacitidine results in increased muscle cell differentiation] which results in increased expression of MYOD mRNA, in Endometrium, Mesenchymal Stem Cells, Cells, Cultured (PMID 28298639)
- [Azacitidine results in increased muscle cell differentiation] which results in increased expression of MYOD protein, in Endometrium, Mesenchymal Stem Cells, Cells, Cultured (PMID 28298639)
- butylbenzyl phthalate promotes the reaction [[Azacitidine results in increased muscle cell differentiation] which results in decreased expression of SUSD2 mRNA], in Endometrium, Mesenchymal Stem Cells, Cells, Cultured (PMID 28298639)
- Azacitidine results in increased negative regulation of cell population proliferation, in T-Lymphocytes, Tumor Cells, Cultured (PMID 29200404)
- Azacitidine inhibits the reaction [methylmercuric chloride results in decreased neuron projection development], in Embryo, Mammalian, Mesencephalon, Neurons, Cell Line, Transformed (PMID 33454822)
- Azacitidine results in decreased neuron projection extension, in Cerebral Cortex, Neurons (PMID 31652400)
- Azacitidine results in decreased ossification, in Bone Marrow, Mesenchymal Stem Cells, Cells, Cultured (PMID 39531065)
- Azacitidine results in increased positive regulation of DNA demethylation, in Neural Stem Cells, Cell Line, Tumor (PMID 33536392)
- Azacitidine results in increased positive regulation of hepatocyte differentiation, in Mesenchymal Stem Cells, Cells, Cultured (PMID 27590069)
- Azacitidine results in increased urea metabolic process, in Hepatocytes, Cells, Cultured (PMID 27590069)
- [Azacitidine results in increased urea metabolic process] which results in increased chemical synthesis of Urea, in Hepatocytes, Cells, Cultured (PMID 27590069)
